lhx5 (ZFIN:ZDB-GENE-980526-484)
GO-CAM causal activity model. Organism: Danio rerio.

Annotated activities:
- lhx5 acts causally upstream of or within forebrain development [PMID 16854974]
- lhx5 acts causally upstream of or within eye development [PMID 16854974]